Peptidoglycan recycling in Psychrobacter arcticus (strain DSM 17307 / VKM B-2377 / 273-4)

Class: Cell wall biogenesis

Member: Anhydro-N-acetylmuramic acid kinase, gene anmK (Psyc_1971), UniProt Q4FQ90, EC 2.7.1.170
  1,6-anhydro-N-acetyl-beta-muramate + ATP + H2O = N-acetyl-D-muramate 6-phosphate + ADP + H(+) [RHEA:24952]
  Function: Catalyzes the specific phosphorylation of 1,6-anhydro-N-acetylmuramic acid (anhMurNAc) with the simultaneous cleavage of the 1,6-anhydro ring, generating MurNAc-6-P. Is required for the utilization of anhMurNAc either imported from the medium or derived from its own cell wall murein, and thus plays a role in cell wall recycling.
  Evidence for the pathway: by sequence model
